# 8,8a-Deoxyoleandolide
KEGG compound C11989

## Properties
- Formula: C20H36O6
- Exact mass: 372.2512
- Mol weight: 372.50
- Sequence: 0 Mak  1 Mtk  2 Mtn  3 Mte  4 Mtk  5 Mtk  6 Mtn
- Type: PK
- Organism: Streptomyces antibioticus
- Gene: 0-2 oleA1 [UP:Q9KIV4]; 3-4 oleA2 [UP:Q9KIV3]; 5-6 oleA3 [UP:Q07017]

## Reactions
- Malonyl-CoA + 6 Methylmalonyl-CoA + 6 NADPH + 6 H+ <=> 8,8a-Deoxyoleandolide + 7 CoA + 7 CO2 + H2O + 6 NADP+ (R06453)
- 8,8a-Deoxyoleandolide + 2 NADPH + 2 H+ + 2 Oxygen <=> Oleandolide + 2 NADP+ + 3 H2O (R06454)

## Pathways
- Biosynthesis of 12-, 14- and 16-membered macrolides (map00522)
- Metabolic pathways (map01100)
- Biosynthesis of secondary metabolites (map01110)

## Modules
- Oleandomycin biosynthesis, malonyl-CoA + methylmalonyl-CoA => 8,8a-deoxyoleandolide => oleandomycin (M00775)

## Classification
- Lipids > PK  Polyketides > PK04 Macrolides and lactone polyketides

## Cross-references
- CAS: 53428-54-9
- PubChem: 14150
- ChEBI: 29504
- LIPIDMAPS: LMPK04000030
- J-GLOBAL: J1.338.841E
